Pathway figure: Cytoscape view of the complete metabolic network used in this study
Paper: Weighting schemes in metabolic graphs for identifying biochemical routes. S. Ghosh, et al. Syst Synth Biol. 2014 Mar;8(1):47-57. PMC3933632, F1

Caption: Cytoscape view of the complete metabolic network used in this study. The nodes/metabolites are colour coded according to the pathway it belongs to. (Color figure online)
